Pathway figure: Cytosolic Quality Control of Mitochondrial Protein Precursors—The Early Stages of the Organelle Biogenesis
Paper: Cytosolic Quality Control of Mitochondrial Protein Precursors—The Early Stages of the Organelle Biogenesis. Anna M. Lenkiewicz, et al. Int J Mol Sci. 2022 Jan;23(1):7. PMC8745001, F4
Possible Caenorhabditis elegans genes, matched automatically to the figure's text: oma-1, hsf-1, eif-2alpha, eif-2A, hsp-70, atfs-1, atf-4, ubr-1, san-1
Possible Homo sapiens genes, matched automatically to the figure's text: OMA1, HSF1, EIF2A, ATF5, ATF4, UBR1
Possible Mus musculus genes, matched automatically to the figure's text: Oma1, Hsf1, Eif2a, Atf5, Atf4, Ubr1

Caption: Mitochondrial import deficiency leads to proteotoxic stress. Defective import leads to the cytosolic accumulation of precursors, resulting in mitochondrial precursor overaccumulation stress (mPOS). Among the responses to mPOS, cells decrease translation and ribosome biogenesis to reduce the overload of proteins. Precursor accumulation also triggers unfolded protein response activated by mistargeting of proteins (UPRam) to increase proteasome assembly and activity. The mitoprotein-induced stress response is a transcriptional reprogramming that depends on heat shock transcription factor (Hsf1), which under stress conditions is released from chaperone complexes. Hsf1 will induce the expression of Hsp proteins, and through Rpn4, also proteasome levels. Mitoprotein-induced stress response also reduces levels of precursor-encoding mRNAs. Mitochondrial unfolded protein response (UPRmt) in nematodes reacts to import impairment in an ATFS-1-dependent manner. ATFS-1, which physiologically is imported and degraded in mitochondria, under the stress condition, localizes to the nucleus to increase the production of mitochondrial chaperones and proteases. UPRmt in humans depends on the proteolytic release of DELE1 protein by mitochondrial protease OMA1. In the cytosol, DELE1 promotes eIF2α phosphorylation, which modulates translation to trigger gene expression reprogramming. MTS-containing precursors that accumulate in the cytosol can be directed to the nucleus for proteasomal degradation in the nuclear-associated mitoprotein degradation (MitoNUC) pathway. Degradation is mediated by San1, Ubr1, and Doa10 E3 ubiquitin ligases. If not degraded, mislocalized precursors misfold and form aggregates.
